MNXR159666: Monogalactosyldiacylglycerol synthase(14:0/16:2(9Z,12Z))

Reaction: 1,2-Diacyl-sn-glycerol(14:0/16:2(9Z,12Z)) + UDP-alpha-D-galactose = 1,2-Diacyl-3-O-galactosyl-sn-glycerol(14:0/16:2(9Z,12Z)) + UDP
Not balanced or not checked.
Compounds:
- 1,2-Diacyl-sn-glycerol(14:0/16:2(9Z,12Z)) (MNXM1091500; biggM:12dgr140162n4)
- UDP-alpha-D-galactose (MNXM1104754; chebi:66914), C15H22N2O17P2, charge -2, SMILES O=C1C=CN([C@@H]2O[C@H](COP(=O)([O-])OP(=O)([O-])O[C@H]3O[C@H](CO)[C@H](O)[C@H](O)[C@H]3O)[C@@H](O)[C@H]2O)C(=O)N1
- 1,2-Diacyl-3-O-galactosyl-sn-glycerol(14:0/16:2(9Z,12Z)) (MNXM1093364; biggM:mgdg140162n4)
- UDP (MNXM1102128; chebi:58223), C9H11N2O12P2, charge -3, SMILES O=C1C=CN([C@@H]2O[C@H](COP(=O)([O-])OP(=O)([O-])[O-])[C@@H](O)[C@H]2O)C(=O)N1

The same reaction in each source database:
- BiGG MGDGS_MYRS_HDDE_h (Monogalactosyldiacylglycerol synthase(14:0/16:2(9Z,12Z))): H+ + UDP C9H11N2O12P2 + 1,2-Diacyl-3-O-galactosyl-sn-glycerol(14:0/16:2(9Z,12Z)) = UDPgalactose + 1,2-Diacyl-sn-glycerol(14:0/16:2(9Z,12Z))
